Pathway figure: Type I IFN due to the activation of IFN receptors
Paper: The Role of Dendritic Cells During Infections Caused by Highly Prevalent Viruses. Jorge A. Soto, et al. Front Immunol. 2020;11:1513. PMC7378533, Figure 2
Possible Homo sapiens genes, matched automatically to the figure's text: JAK1, TYK2, JAK2, STAT1, STAT3, STAT2

Caption: Regulation of type I IFN due to the activation of IFN receptors. Upon activation of the IFNAR receptor induced by the cytokine IFN, three different pathways can be activated. One pathway involves the phosphorylation of the IFNAR cause by Janus Kinase 1 (JAK1) and Tyrosine Kinase 2 (TYK2), which generates the phosphorylation of both STAT1 and STAT2 that come together to form a heterodimer. This heterodimer interacts with IRF9, forming the ISGF3 complex that is translocated to the nucleus where it binds to DNA activating the regions of ISG and ISRES, promoting an antiviral response. An alternative pathway involves the phosphorylation of the IFNAR caused by JAK1 and JAK2, which produces the phosphorylation of STAT1 and two of them come together in order to form a homodimer. This homodimer is able to translocate to the nucleus where it binds to DNA, activating the regions of GAS, and promoting a pro-inflammatory response. Another alternative pathway involves the phosphorylation of the IFNAR, caused by JAK2, which generates the phosphorylation of STAT3, and two of these come together in order to form a homodimer. This homodimer is able to translocate to the nucleus where it binds to DNA, activating the regions of GAS and promoting the inhibition of the pro-inflammatory response.
